# HSPA1B
Organism: Homo sapiens

Complexes listed under this subunit:
1. HSPA1B, RPAP3 [PDB; PDB:6fdt]
2. N-NOS-CHIP-HSP70-1 complex: HSPA1B, NOS1, STUB1 [Compleat; PMID 15466472]
3. HT_SC_Cluster178: HSPA1B x2, HSPA8, HSPA6, HSPA1L, HSPA2, MOSPD2 [Compleat]
4. HSP70-BAG5-PARK2 complex: PRKN, HSPA1B, HSPA4, BAG5 [Compleat; PMID 15603737]
5. HT_SC_Cluster206: HSPA1B x2, HSPA5, HSPA8, HSPA6, HSPA1L, HSPA13, HSPA2, FKBP15 [Compleat]
6. 2A-DUB: TUBB, HSPA1B, HNRNPH1, KIF11, EEF1A1, RBM10, MYSM1, KAT2B [Compleat; PMID 17707232]
7. Cyclin D1-associated protein complex: HSPA1B x2, CDK4, CCND1, CDKN1A [Compleat; PMID 12588994]
8. PABPC1-HSPA8-HNRPD-EIF4G1 complex: HSPA1B, HSPA8, PABPC1, EIF4G1, HNRNPD [Compleat; PMID 10205060]
9. Metallothionein-3 complex: CKM, HSP90AA1, HSP90AB1, POTEI, HSPA1B x2, CKB, MT3, ACTB, ACTG1, DPYSL2 [Compleat; PMID 17018872]
10. P2X7 receptor signalling complex: ACTN4, SVIL, ITGB2, HSP90AB1, HSPA1B, HSPA8, PTPRB, PI4KA, ACTB, MPP3, LAMA3 [Compleat; PMID 11707406]
11. LSD1 complex: KDM1A, ZNF217, HSPA1B x2, CTBP1, HDAC1, RREB1, PHF21A, PHF21B, HMG20A, HMG20B, RCOR3, ZMYM2, RCOR1 [Compleat; PMID 16140033]
12. HT_DM_Cluster83: HSPB6, CRYAA, CRYAB, HSPB1, GSTT2, GSTT2B, HSPA1B x2, HSPA6, GSTT1, HSPA1L, HSPA2, HSPB2, HSPB8 [Compleat; PMID 22036573]
13. LSD1 complex: KDM1A, ZNF217, HSPA1A, HSPA1B, CTBP1, HDAC1, RREB1, PHF21A, PHF21B, HMG20A, HMG20B, RCOR3, ZMYM2, RCOR1 [CORUM; PMID 16140033]
14. HMC Complex: DNAJA2, HSP90AA1, HSP90AB1, HSPA1B x2, HSPA8, HSP90B1, HSPA6, DNAJA1, HSPA1L, HSPA2, LARP1B, LARP1, DNAJA4 [Compleat; PMID 11689685]
15. Polycomb repressive complex 1 (PRC1, hPRC-H): CBX4, SMARCA5, HSPA1B, BMI1, PHC1, RING1, CBX2, PHC2, PHC3, SCMH1, RNF2, CBX8 [Compleat; PMID 12167701]
16. Polycomb repressive complex 1 (PRC1, hPRC-H): CBX4, SMARCA5, HSPA1B, YY1, BMI1, PHC1, RING1, CBX2, PHC2, PHC3, SCMH1, RNF2, CBX8 [Compleat; PMID 12167701]
17. HT_DM_Cluster33: TLX3, CLUH, HSPA1B x2, HSPA5, HSPA8, HSPA6, HSPA1L, PRSS3, LBX1, HSPA2, HSPA14, NAV3, NAV2, USP38, NAV1, LEO1, KIF13A, KIF13B, USP35 [Compleat; PMID 22036573]
18. RSC: ACTL6A, HSPA1B x2, HSPA5, HSPA8, HSPA6, HSPA1L, ACTR1B, HSPA13, SMARCA2, SMARCA4, HSPA2, ACTR1A, SMARCB1, SMARCD3, PBRM1, SMARCC2, SMARCC1, SMARCD2, SMARCD1 [Compleat; PMID 11931764, 8980231, 10619019, 11336698, 9844636, 12417720, 11304548, 14729968, 16204215, 9154831]
19. ribonucleoprotein complex: FBLL1, PATL2, AQP7, XPO1, LSM1, CASC3, HNRNPR, ACTN4, SYNCRIP, TDRD6, HNRNPCL1, RBMXL2, NSA2, LSM8, STAU1, RPLP0, SSB, NPM1, SNRPC, HNRNPA1, HSPA1B, RO60, HSPA8, ERG, PABPC1, EEF2, HNRNPL, DDX5, RPL7, NUCLEOLIN, TRIM21, FBL, HNRNPA2B1, RPS3, RPL22, RPL4, NUP62, BRCA1, IGHMBP2, RPL13A, RPL5, RPS9, RPS5, HNRNPA3, HNRNPM, HNRNPH2, PCBP3, PCBP4, ACTB, RPS3A, RPL27, HNRNPK, RPS7, RPS8, RPS4X, RPS6, YBX1, HNRNPU, DHX9, NCBP1, GTF3C1, ILF2, ILF3, MKRN3, PABPC4, KRR1, HNRNPD, BOP1, SLBP, MVP, PCBP1, PCBP2, CPSF6, LARP7, FSIP2, MRPL10, PABPN1, MRPL41, LSM14A, HNRNPLL, DDX1, CELF1, LSM10, RBMXL1, IMP4, JAKMIP1, RBM14, TEFM, ATXN2, HNRNPAB, TEP1, LARP6, LSM14B, TDRD1, CPEB1, NSRP1, HEATR1, AGO3, AGO4, SRA1, ZCCHC17, DCAF13, IMP3, GAR1, IGF2BP1, PUF60, LSM7, CPSF3, PARP4, AGO2, AGO1, PA2G4, RUVBL2, LSM5 [Compleat; PMID 8101480, 14718537, 17289661, 11479319, 16835262, 18809582, 15701761, 10199399, 11443112, 10825184, 10893231, 10196367, 16024796, 17932509]